References for The HSP90/CDC37 (HSP90/CDC37) Family (TC 8.A.163)
============================================================

Chadli, A., J.D. Graham, M.G. Abel, T.A. Jackson, D.F. Gordon, W.M. Wood, S.J. Felts, K.B. Horwitz, and D. Toft. (2006). GCUNC-45 is a novel regulator for the progesterone receptor/hsp90 chaperoning pathway. Mol. Cell Biol. 26: 1722-1730.
Heider, M., R. Eichner, J. Stroh, V. Morath, A. Kuisl, J. Zecha, J. Lawatscheck, K. Baek, A.K. Garz, M. Rudelius, F.C. Deuschle, U. Keller, S. Lemeer, M. Verbeek, K.S. Götze, A. Skerra, W.A. Weber, J. Buchner, B.A. Schulman, B. Kuster, V. Fernández-Sáiz, and F. Bassermann. (2021). The IMiD target CRBN determines HSP90 activity toward transmembrane proteins essential in multiple myeloma. Mol. Cell 81: 1170-1186.e10.
Retzlaff, M., M. Stahl, H.C. Eberl, S. Lagleder, J. Beck, H. Kessler, and J. Buchner. (2009). Hsp90 is regulated by a switch point in the C-terminal domain. EMBO Rep 10: 1147-1153.
Richter, K., J. Soroka, L. Skalniak, A. Leskovar, M. Hessling, J. Reinstein, and J. Buchner. (2008). Conserved conformational changes in the ATPase cycle of human Hsp90. J. Biol. Chem. 283: 17757-17765.
Shen, C.H., C.C. Hsieh, K.Y. Jiang, C.Y. Lin, N.J. Chiang, T.W. Li, C.T. Yen, W.J. Chen, D.Y. Hwang, and L.T. Chen. (2021). AUY922 induces retinal toxicity through attenuating TRPM1. J Biomed Sci 28: 55.